A KEGG reference pathway (all organisms) (part 3 of 4)

Reaction sequence 25
2. ADP-5-ethyl-4-methylthiazole-2-carboxylate => 2-(2-Carboxy-4-methylthiazol-5-yl)ethyl phosphate. Reaction R10711, as in step 2 of reaction sequence 24.
3. New starting compound: Pyridoxal phosphate => 4-Amino-2-methyl-5-(phosphooxymethyl)pyrimidine. Reaction R10686: Pyridoxal phosphate + L-Histidine <=> 4-Amino-2-methyl-5-(phosphooxymethyl)pyrimidine. Catalysed by pyrimidine precursor biosynthesis enzyme (THI5, K18278).
4. 4-Amino-2-methyl-5-(phosphooxymethyl)pyrimidine => 4-Amino-5-hydroxymethyl-2-methylpyrimidine diphosphate. Reaction R04509 (THI20, thiD, thiDE, thiDN), as in step 7 of reaction sequence 7.
5. 4-Amino-5-hydroxymethyl-2-methylpyrimidine diphosphate + 2-(2-Carboxy-4-methylthiazol-5-yl)ethyl phosphate => Thiamin monophosphate. Reaction R10712 (thiE, thiDE, THI6, thiDN, thiN), as in step 8 of reaction sequence 7.
6. Thiamin monophosphate => Thiamine. Reaction R02135 (ALP, TH2), as in step 6 of reaction sequence 24.
7. Thiamine => Thiamin diphosphate. Reaction R00619 (thiN), as in step 7 of reaction sequence 24.

Reaction sequence 26
1. L-Glutamine => Carbamoyl phosphate. Reaction R00575: 2 ATP + L-Glutamine + HCO3- + H2O <=> 2 ADP + Orthophosphate + L-Glutamate + Carbamoyl phosphate [EC 6.3.5.5]. Catalysed by carbamoyl-phosphate synthase (K01954); carbamoyl-phosphate synthase large subunit (carB, CPA2, K01955); carbamoyl-phosphate synthase small subunit (carA, CPA1, K01956); carbamoyl-phosphate synthase / aspartate carbamoyltransferase / dihydroorotase (CAD, K11540); carbamoyl-phosphate synthase / aspartate carbamoyltransferase (URA2, K11541).
2. Carbamoyl phosphate => N-Carbamoyl-L-aspartate. Reaction R01397: Carbamoyl phosphate + L-Aspartate <=> Orthophosphate + N-Carbamoyl-L-aspartate [EC 2.1.3.2]. Catalysed by aspartate carbamoyltransferase (pyrBI, K00608); aspartate carbamoyltransferase catalytic subunit (pyrB, PYR2, K00609); aspartate carbamoyltransferase regulatory subunit (pyrI, K00610); carbamoyl-phosphate synthase / aspartate carbamoyltransferase / dihydroorotase (CAD, K11540); carbamoyl-phosphate synthase / aspartate carbamoyltransferase (URA2, K11541).
3. N-Carbamoyl-L-aspartate => (S)-Dihydroorotate. Reaction R01993: (S)-Dihydroorotate + H2O <=> N-Carbamoyl-L-aspartate [EC 3.5.2.3]. Catalysed by dihydroorotase (URA4, pyrC, K01465); carbamoyl-phosphate synthase / aspartate carbamoyltransferase / dihydroorotase (CAD, K11540).
4. (S)-Dihydroorotate => Orotate. Reaction R01867: (S)-Dihydroorotate + Fumarate <=> Orotate + Succinate [EC 1.3.98.1]. Catalysed by dihydroorotate dehydrogenase (fumarate) (pyrD, K00226). Alternatively: Reaction R01868: (S)-Dihydroorotate + Quinone <=> Orotate + Hydroquinone [EC 1.3.5.2]. Catalysed by dihydroorotate dehydrogenase (DHODH, pyrD, K00254). Alternatively: Reaction R01869: (S)-Dihydroorotate + NAD+ <=> Orotate + H+ + NADH [EC 1.3.1.14]. Catalysed by dihydroorotate dehydrogenase electron transfer subunit (pyrDII, K02823); dihydroorotate dehydrogenase (NAD+) catalytic subunit (pyrDI, K17828).
5. Orotate + 5-Phospho-alpha-D-ribose 1-diphosphate => Orotidine 5'-phosphate. Reaction R01870: Orotidine 5'-phosphate + Diphosphate <=> Orotate + 5-Phospho-alpha-D-ribose 1-diphosphate [EC 2.4.2.10]. Catalysed by orotate phosphoribosyltransferase (pyrE, K00762); uridine monophosphate synthetase (UMPS, K13421).
6. Orotidine 5'-phosphate => UMP. Reaction R00965: Orotidine 5'-phosphate <=> UMP + CO2 [EC 4.1.1.23]. Catalysed by orotidine-5'-phosphate decarboxylase (pyrF, K01591); uridine monophosphate synthetase (UMPS, K13421).

Reaction sequence 27
1. 5-Amino-6-(1-D-ribitylamino)uracil => 5-Amino-5-(4-hydroxybenzyl)-6-(D-ribitylimino)-5,6-dihydrouracil. Reaction R12161: 5-Amino-6-(1-D-ribitylamino)uracil + L-Tyrosine + S-Adenosyl-L-methionine <=> 5-Amino-5-(4-hydroxybenzyl)-6-(D-ribitylimino)-5,6-dihydrouracil + Iminoglycine + L-Methionine + 5'-Deoxyadenosine [EC 2.5.1.147]. Catalysed by 5-amino-6-(D-ribitylamino)uracil---L-tyrosine 4-hydroxyphenyl transferase (cofH, K11781).
2. 5-Amino-5-(4-hydroxybenzyl)-6-(D-ribitylimino)-5,6-dihydrouracil => 7,8-Didemethyl-8-hydroxy-5-deazariboflavin. Reaction R12162: 5-Amino-5-(4-hydroxybenzyl)-6-(D-ribitylimino)-5,6-dihydrouracil + S-Adenosyl-L-methionine <=> 7,8-Didemethyl-8-hydroxy-5-deazariboflavin + Ammonia + L-Methionine + 5'-Deoxyadenosine [EC 4.3.1.32]. Catalysed by 7,8-didemethyl-8-hydroxy-5-deazariboflavin synthase (cofG, K11780).
3. New starting compound: (2S)-2-Phospholactate => (2S)-Lactyl-2-diphospho-5'-guanosine. Reaction R09397: (2S)-2-Phospholactate + GTP <=> (2S)-Lactyl-2-diphospho-5'-guanosine + Diphosphate [EC 2.7.7.68]. Catalysed by 2-phospho-L-lactate/phosphoenolpyruvate guanylyltransferase (cofC, fbiD, K14941).
4. (2S)-Lactyl-2-diphospho-5'-guanosine + 7,8-Didemethyl-8-hydroxy-5-deazariboflavin => Coenzyme F420-0. Reaction R09398: 7,8-Didemethyl-8-hydroxy-5-deazariboflavin + (2S)-Lactyl-2-diphospho-5'-guanosine <=> Coenzyme F420-0 + GMP [EC 2.7.8.28]. Catalysed by LPPG:FO 2-phospho-L-lactate transferase (cofD, K11212).
5. Coenzyme F420-0 => Coenzyme F420-1. Reaction R09399: Coenzyme F420-0 + GTP + L-Glutamate <=> Coenzyme F420-1 + GDP + Orthophosphate [EC 6.3.2.31]. Catalysed by coenzyme F420-0:L-glutamate ligase / coenzyme F420-1:gamma-L-glutamate ligase (cofE, K12234).
6. Coenzyme F420-1 => Coenzyme F420. Reaction R09400: Coenzyme F420-1 + GTP + L-Glutamate <=> Coenzyme F420 + GDP + Orthophosphate [EC 6.3.2.34]. Catalysed by coenzyme F420-0:L-glutamate ligase / coenzyme F420-1:gamma-L-glutamate ligase (cofE, K12234).

Reaction sequence 28
1. Pimeloyl-[acyl-carrier protein] => 8-Amino-7-oxononanoate. Reaction R10124: Pimeloyl-[acyl-carrier protein] + L-Alanine <=> 8-Amino-7-oxononanoate + Acyl-carrier protein + CO2 [EC 2.3.1.47]. Catalysed by 8-amino-7-oxononanoate synthase (bioF, K00652).
2. New starting compound: Pimeloyl-CoA => 8-Amino-7-oxononanoate. Reaction R03210: Pimeloyl-CoA + L-Alanine <=> 8-Amino-7-oxononanoate + CoA + CO2 [EC 2.3.1.47]. Catalysed by 8-amino-7-oxononanoate synthase (bioF, K00652).
3. 8-Amino-7-oxononanoate => 7,8-Diaminononanoate. Reaction R03231: S-Adenosyl-L-methionine + 8-Amino-7-oxononanoate <=> S-Adenosyl-4-methylthio-2-oxobutanoate + 7,8-Diaminononanoate [EC 2.6.1.62]. Catalysed by adenosylmethionine---8-amino-7-oxononanoate aminotransferase (bioA, K00833); bifunctional dethiobiotin synthetase / spermidine---8-amino-7-oxononanoate transaminase (BIO3-BIO1, K19562).
  Alternative to step 3: 8-Amino-7-oxononanoate => 7,8-Diaminononanoate. Reaction R10699: L-Lysine + 8-Amino-7-oxononanoate <=> L-2-Aminoadipate 6-semialdehyde + 7,8-Diaminononanoate [EC 2.6.1.105]. Catalysed by lysine---8-amino-7-oxononanoate aminotransferase (bioA, bioK, K19563).
4. 7,8-Diaminononanoate => Dethiobiotin. Reaction R03182: ATP + 7,8-Diaminononanoate + CO2 <=> ADP + Orthophosphate + Dethiobiotin [EC 6.3.3.3]. Catalysed by dethiobiotin synthetase (bioD, K01935); bifunctional dethiobiotin synthetase / spermidine---8-amino-7-oxononanoate transaminase (BIO3-BIO1, K19562).
5. Dethiobiotin => Biotin. Reaction R01078: Dethiobiotin + Sulfur donor + 2 S-Adenosyl-L-methionine + 2 e- + 2 H+ <=> Biotin + 2 L-Methionine + 2 5'-Deoxyadenosine [EC 2.8.1.6]. Catalysed by biotin synthase (bioB, K01012).

Reaction sequence 29
1. Pimelate => Pimeloyl-CoA. Reaction R03209: ATP + Pimelate + CoA <=> AMP + Diphosphate + Pimeloyl-CoA [EC 6.2.1.14]. Catalysed by 6-carboxyhexanoate--CoA ligase (bioW, K01906).
2. Pimeloyl-CoA => 8-Amino-7-oxononanoate. Reaction R03210 (bioF), as in step 2 of reaction sequence 28.
3. 8-Amino-7-oxononanoate => 7,8-Diaminononanoate. Reaction R03231 (bioA, BIO3-BIO1), as in step 3 of reaction sequence 28.
  Alternative to step 3: 8-Amino-7-oxononanoate => 7,8-Diaminononanoate. Reaction R10699 (bioA), as in the alternative to step 3 of reaction sequence 28.
4. 7,8-Diaminononanoate => Dethiobiotin. Reaction R03182 (bioD, BIO3-BIO1), as in step 4 of reaction sequence 28.
5. Dethiobiotin => Biotin. Reaction R01078 (bioB), as in step 5 of reaction sequence 28.

Reaction sequence 30
1. D-Glyceraldehyde 3-phosphate => (5-Formylfuran-3-yl)methyl phosphate. Reaction R10935: (5-Formylfuran-3-yl)methyl phosphate + Orthophosphate + 2 H2O <=> 2 D-Glyceraldehyde 3-phosphate [EC 4.2.3.153]. Catalysed by (5-formylfuran-3-yl)methyl phosphate synthase (mfnB, K09733).
2. (5-Formylfuran-3-yl)methyl phosphate => [5-(Aminomethyl)furan-3-yl]methyl phosphate. Reaction R11038: (5-Formylfuran-3-yl)methyl phosphate + L-Alanine <=> [5-(Aminomethyl)furan-3-yl]methyl phosphate + Pyruvate [EC 2.6.1.108]. Catalysed by (5-formylfuran-3-yl)methyl phosphate transaminase (mfnC, K19793).
3. [5-(Aminomethyl)furan-3-yl]methyl phosphate => [5-(Aminomethyl)furan-3-yl]methyl diphosphate. Reaction R11039: [5-(Aminomethyl)furan-3-yl]methyl phosphate + ATP <=> [5-(Aminomethyl)furan-3-yl]methyl diphosphate + ADP [EC 2.7.4.31]. Catalysed by 5-(aminomethyl)-3-furanmethanol phosphate kinase (mfnE, K07144).
4. New starting compound: L-Tyrosine => Tyramine. Reaction R00736: L-Tyrosine <=> Tyramine + CO2 [EC 4.1.1.25, 4.1.1.28]. Catalysed by tyrosine decarboxylase / aspartate 1-decarboxylase (mfnA, adc, K18933).
5. Tyramine => gamma-Glutamyltyramine. Reaction R10902: ATP + Tyramine + L-Glutamate <=> ADP + Orthophosphate + gamma-Glutamyltyramine [EC 6.3.4.24]. Catalysed by tyramine---L-glutamate ligase (mfnD, K06914).
6. [5-(Aminomethyl)furan-3-yl]methyl diphosphate + gamma-Glutamyltyramine => (4-{4-[2-(gamma-L-Glutamylamino)ethyl]phenoxymethyl}furan-2-yl)methanamine. Reaction R11040: [5-(Aminomethyl)furan-3-yl]methyl diphosphate + gamma-Glutamyltyramine <=> (4-{4-[2-(gamma-L-Glutamylamino)ethyl]phenoxymethyl}furan-2-yl)methanamine + Diphosphate [EC 2.5.1.131]. Catalysed by (4-(4-[2-(gamma-L-glutamylamino)ethyl]phenoxymethyl)furan-2-yl)methanamine synthase (mfnF, K07072).

Reaction sequence 31
1. Glycine + NAD+ => ADP-5-ethyl-4-methylthiazole-2-carboxylate. Reaction R12026: NAD+ + Glycine + Hydrogen sulfide <=> Nicotinamide + ADP-5-ethyl-4-methylthiazole-2-carboxylate + 3 H2O [EC 2.4.2.59]. Catalysed by sulfide-dependent adenosine diphosphate thiazole synthase (thi4, K22699).
2. ADP-5-ethyl-4-methylthiazole-2-carboxylate => 2-(2-Carboxy-4-methylthiazol-5-yl)ethyl phosphate. Reaction R10711, as in step 2 of reaction sequence 24.
3. New starting compound: Aminoimidazole ribotide => 4-Amino-2-methyl-5-(phosphooxymethyl)pyrimidine. Reaction R03472 (thiC), as in step 6 of reaction sequence 7.
4. 4-Amino-2-methyl-5-(phosphooxymethyl)pyrimidine => 4-Amino-5-hydroxymethyl-2-methylpyrimidine diphosphate. Reaction R04509 (THI20, thiD, thiDE, thiDN), as in step 7 of reaction sequence 7.
5. 4-Amino-5-hydroxymethyl-2-methylpyrimidine diphosphate + 2-(2-Carboxy-4-methylthiazol-5-yl)ethyl phosphate => Thiamin monophosphate. Reaction R10712 (thiE, thiDE, THI6, thiDN, thiN), as in step 8 of reaction sequence 7.
6. Thiamin monophosphate => Thiamin diphosphate. Reaction R00617 (thiL), as in step 9 of reaction sequence 7.

Reaction sequence 32
1. Chorismate => 3-[(1-Carboxyvinyl)oxy]benzoate. Reaction R10666: Chorismate <=> 3-[(1-Carboxyvinyl)oxy]benzoate + H2O [EC 4.2.1.151]. Catalysed by chorismate dehydratase (mqnA, K11782).
2. 3-[(1-Carboxyvinyl)oxy]benzoate => 6-Amino-6-deoxyfutalosine. Reaction R10667: S-Adenosyl-L-methionine + 3-[(1-Carboxyvinyl)oxy]benzoate + H2O <=> 6-Amino-6-deoxyfutalosine + L-Methionine + HCO3- [EC 2.5.1.120]. Catalysed by aminodeoxyfutalosine synthase (mqnE, K18285).
3. 6-Amino-6-deoxyfutalosine => Futalosine. Reaction R10695: 6-Amino-6-deoxyfutalosine + H2O <=> Futalosine + Ammonia [EC 3.5.4.40]. Catalysed by aminodeoxyfutalosine deaminase (add, K18286); aminodeoxyfutalosine deaminase (mqnX, K20810).
4. Futalosine => Dehypoxanthine futalosine. Reaction R08587: Futalosine + H2O <=> Dehypoxanthine futalosine + Hypoxanthine [EC 3.2.2.26]. Catalysed by futalosine hydrolase (mqnB, K11783).
5. Dehypoxanthine futalosine => Cyclic dehypoxanthine futalosine. Reaction R08588: Dehypoxanthine futalosine + S-Adenosyl-L-methionine <=> Cyclic dehypoxanthine futalosine + 5'-Deoxyadenosine + L-Methionine [EC 1.21.98.1]. Catalysed by cyclic dehypoxanthinyl futalosine synthase (mqnC, K11784).
6. Cyclic dehypoxanthine futalosine => 1,4-Dihydroxy-6-naphthoate. Reaction R08589: Cyclic dehypoxanthine futalosine <=> 1,4-Dihydroxy-6-naphthoate + Glycerone [EC 4.1.99.29, 1.14.-.-]. Catalysed by 5,8-dihydroxy-2-naphthoate synthase (mqnD, K11785).

Reaction sequence 33
1. Phosphoenolpyruvate => (2R)-O-Phospho-3-sulfolactate. Reaction R07476: (2R)-O-Phospho-3-sulfolactate <=> Sulfite + Phosphoenolpyruvate [EC 4.4.1.19]. Catalysed by phosphosulfolactate synthase (comA, K08097).
2. (2R)-O-Phospho-3-sulfolactate => (2R)-3-Sulfolactate. Reaction R05789: (2R)-O-Phospho-3-sulfolactate + H2O <=> (2R)-3-Sulfolactate + Orthophosphate [EC 3.1.3.71]. Catalysed by 2-phosphosulfolactate phosphatase (comB, K05979).
3. (2R)-3-Sulfolactate => 3-Sulfopyruvate. Reaction R07136: (2R)-3-Sulfolactate + NAD+ <=> 3-Sulfopyruvate + NADH + H+ [EC 1.1.1.337, 1.1.1.37]. Catalysed by L-2-hydroxycarboxylate dehydrogenase (NAD+) (comC, K05884).
4. 3-Sulfopyruvate => Sulfoacetaldehyde. Reaction R05774: 3-Sulfopyruvate <=> Sulfoacetaldehyde + CO2 [EC 4.1.1.79]. Catalysed by sulfopyruvate decarboxylase subunit alpha (comD, K06034); sulfopyruvate decarboxylase subunit beta (comE, K13039).
5. Sulfoacetaldehyde => Coenzyme M. Reaction R09153: [Protein]-S-sulfanyl-L-cysteine + Sulfoacetaldehyde + 4 Reduced ferredoxin + 4 H+ <=> [Protein]-L-cysteine + Coenzyme M + 4 Oxidized ferredoxin [EC 2.8.1.17]. Enzyme: sulfoacetaldehyde sulfurtransferase.

Reaction sequence 34
1. L-Aspartate => Iminoaspartate. Reaction R00481: L-Aspartate + Oxygen <=> Iminoaspartate + Hydrogen peroxide [EC 1.4.3.16]. Catalysed by L-aspartate oxidase (nadB, K00278). Alternatively: Reaction R07410: L-Aspartate + NAD+ <=> Iminoaspartate + NADH + H+ [EC 1.4.1.21, 1.4.1.29, 1.4.1.-]. Catalysed by aspartate dehydrogenase (nadX, ASPDH, K06989). Alternatively: Reaction R07407: L-Aspartate + NADP+ <=> Iminoaspartate + NADPH + H+ [EC 1.4.1.21]. Catalysed by aspartate dehydrogenase (nadX, ASPDH, K06989).
2. Iminoaspartate => Quinolinate. Reaction R04292: Quinolinate + 2 H2O + Orthophosphate <=> Iminoaspartate + Glycerone phosphate [EC 2.5.1.72]. Catalysed by quinolinate synthase (nadA, K03517).
3. Quinolinate => Nicotinate D-ribonucleotide. Reaction R03348 (nadC), as in step 7 of reaction sequence 13.
4. Nicotinate D-ribonucleotide => Deamino-NAD+. Reaction R03005 (nadD, NMNAT), as in step 8 of reaction sequence 13.
5. Deamino-NAD+ => NAD+. Reaction R00189 (nadE), as in step 9 of reaction sequence 13. Alternatively: Reaction R00257 (NADSYN1), as in step 9 of reaction sequence 13.

Reaction sequence 35
1. L-Valine <=> 3-Methyl-2-oxobutanoic acid. Reaction R01214: L-Valine + 2-Oxoglutarate <=> 3-Methyl-2-oxobutanoic acid + L-Glutamate [EC 2.6.1.42, 2.6.1.6]. Catalysed by branched-chain amino acid aminotransferase (ilvE, K00826).
2. 3-Methyl-2-oxobutanoic acid => 2-Dehydropantoate. Reaction R01226 (panB), as in step 1 of reaction sequence 23.
3. 2-Dehydropantoate => (R)-Pantoate. Reaction R02472 (panE), as in step 2 of reaction sequence 23.
4. New starting compound: L-Aspartate => beta-Alanine. Reaction R00489: L-Aspartate <=> beta-Alanine + CO2 [EC 4.1.1.11, 4.1.1.15]. Catalysed by aspartate 1-decarboxylase (panD, K01579); tyrosine decarboxylase / aspartate 1-decarboxylase (mfnA, adc, K18933).
5. (R)-Pantoate + beta-Alanine => Pantothenate. Reaction R02473: ATP + (R)-Pantoate + beta-Alanine <=> AMP + Diphosphate + Pantothenate [EC 6.3.2.1]. Catalysed by pantoate--beta-alanine ligase (panC, K01918); pantoate ligase / CMP/dCMP kinase (panC-cmk, K13799).

Reaction sequence 36
1. Pantothenate => D-4'-Phosphopantothenate. Reaction R03018: ATP + Pantothenate <=> ADP + D-4'-Phosphopantothenate [EC 2.7.1.33]. Catalysed by type I pantothenate kinase (coaA, K00867); biotin---[acetyl-CoA-carboxylase] ligase / type III pantothenate kinase (birA-coaX, K01947); type III pantothenate kinase (coaX, K03525); type II pantothenate kinase (PANK1_2_3, CAB1, K09680).
2. D-4'-Phosphopantothenate => (R)-4'-Phosphopantothenoyl-L-cysteine. Reaction R04230: ATP + D-4'-Phosphopantothenate + L-Cysteine <=> AMP + Diphosphate + (R)-4'-Phosphopantothenoyl-L-cysteine [EC 6.3.2.51]. Catalysed by phosphopantothenate---cysteine ligase (ATP) (PPCS, COAB, K01922). Alternatively: Reaction R04231 (coaBC, coaB), as in step 5 of reaction sequence 23.
3. (R)-4'-Phosphopantothenoyl-L-cysteine => Pantetheine 4'-phosphate. Reaction R03269 (PPCDC, coaBC), as in step 6 of reaction sequence 23.
4. Pantetheine 4'-phosphate => Dephospho-CoA. Reaction R03035 (coaD, pantetheine-phosphate adenylyltransferase, COASY), as in step 7 of reaction sequence 23.
5. Dephospho-CoA => CoA. Reaction R00130: ATP + Dephospho-CoA <=> ADP + CoA [EC 2.7.1.24]. Catalysed by dephospho-CoA kinase (coaE, K00859); phosphopantetheine adenylyltransferase / dephospho-CoA kinase (COASY, K02318).

Reaction sequence 37
1. Long-chain acyl-[acyl-carrier protein] => Pimeloyl-[acyl-carrier protein]. Reaction R10123: Long-chain acyl-[acyl-carrier protein] + 2 Reduced flavodoxin + 3 Oxygen <=> Pimeloyl-[acyl-carrier protein] + n-Alkanal + 2 Oxidized flavodoxin + 3 H2O [EC 1.14.14.46]. Catalysed by pimeloyl-[acyl-carrier protein] synthase (bioI, CYP107H, K16593).
2. Pimeloyl-[acyl-carrier protein] => 8-Amino-7-oxononanoate. Reaction R10124 (bioF), as in step 1 of reaction sequence 28.
3. 8-Amino-7-oxononanoate => 7,8-Diaminononanoate. Reaction R10699 (bioA), as in the alternative to step 3 of reaction sequence 28.
4. 7,8-Diaminononanoate => Dethiobiotin. Reaction R03182 (bioD, BIO3-BIO1), as in step 4 of reaction sequence 28.
5. Dethiobiotin => Biotin. Reaction R01078 (bioB), as in step 5 of reaction sequence 28.

Reaction sequence 38
1. GTP => (8S)-3',8-Cyclo-7,8-dihydroguanosine 5'-triphosphate. Reaction R09394: GTP + S-Adenosyl-L-methionine + Reduced acceptor <=> (8S)-3',8-Cyclo-7,8-dihydroguanosine 5'-triphosphate + 5'-Deoxyadenosine + L-Methionine + Acceptor [EC 4.1.99.22]. Catalysed by GTP 3',8-cyclase (moaA, CNX2, K03639); GTP 3',8-cyclase / cyclic pyranopterin monophosphate synthase (MOCS1, K20967).
2. (8S)-3',8-Cyclo-7,8-dihydroguanosine 5'-triphosphate => Precursor Z. Reaction R11372: (8S)-3',8-Cyclo-7,8-dihydroguanosine 5'-triphosphate + H2O <=> Precursor Z + Diphosphate [EC 4.6.1.17]. Catalysed by cyclic pyranopterin monophosphate synthase (moaC, CNX3, K03637); GTP 3',8-cyclase / cyclic pyranopterin monophosphate synthase (MOCS1, K20967).
3. Precursor Z => Molybdopterin. Reaction R09395: Precursor Z + 2 Thiocarboxy-[sulfur-carrier protein] <=> Molybdopterin + 2 Sulfur-carrier protein [EC 2.8.1.12]. Catalysed by molybdopterin synthase catalytic subunit (MOCS2B, moaE, K03635); MoaE-MoaD fusion protein (moaX, K21142).
4. Molybdopterin => Adenylated molybdopterin. Reaction R09726: ATP + Molybdopterin <=> Diphosphate + Adenylated molybdopterin [EC 2.7.7.75]. Catalysed by molybdopterin adenylyltransferase (moaB, K03638); molybdopterin adenylyltransferase (mogA, K03831); gephyrin (GPHN, K15376).
5. Adenylated molybdopterin => Molybdoenzyme molybdenum cofactor. Reaction R09735: Adenylated molybdopterin + Molybdate <=> Molybdoenzyme molybdenum cofactor + AMP + H2O [EC 2.10.1.1]. Catalysed by molybdopterin molybdotransferase (moeA, K03750); gephyrin (GPHN, K15376).

Reaction sequence 39
1. Chorismate => 3-[(1-Carboxyvinyl)oxy]benzoate. Reaction R10666 (mqnA), as in step 1 of reaction sequence 32.
2. 3-[(1-Carboxyvinyl)oxy]benzoate => 6-Amino-6-deoxyfutalosine. Reaction R10667 (mqnE), as in step 2 of reaction sequence 32.
3. 6-Amino-6-deoxyfutalosine => Dehypoxanthine futalosine. Reaction R10668: 6-Amino-6-deoxyfutalosine + H2O <=> Dehypoxanthine futalosine + Adenine [EC 3.2.2.30]. Catalysed by adenosylhomocysteine/aminodeoxyfutalosine nucleosidase (K18284).
4. Dehypoxanthine futalosine => Cyclic dehypoxanthine futalosine. Reaction R08588 (mqnC), as in step 5 of reaction sequence 32.
5. Cyclic dehypoxanthine futalosine => 1,4-Dihydroxy-6-naphthoate. Reaction R08589 (mqnD), as in step 6 of reaction sequence 32.

Reaction sequence 40
1. 3-Methyl-2-oxobutanoic acid => 2-Dehydropantoate. Reaction R01226 (panB), as in step 1 of reaction sequence 23.
2. 2-Dehydropantoate => (R)-Pantoate. Reaction R02472 (panE), as in step 2 of reaction sequence 23.
3. New starting compound: Spermine => 3-Aminopropanal. Reaction R09076: Spermine + Oxygen + H2O <=> Spermidine + 3-Aminopropanal + Hydrogen peroxide [EC 1.5.3.16, 1.5.3.17]. Catalysed by polyamine oxidase (FMS1, K13367).
4. 3-Aminopropanal => beta-Alanine. Reaction R00904: 3-Aminopropanal + NAD+ + H2O <=> beta-Alanine + NADH + H+ [EC 1.2.1.19, 1.2.1.3, 1.2.1.5]. Catalysed by aldehyde dehydrogenase (NAD+) (ALDH, K00128).
5. (R)-Pantoate + beta-Alanine => Pantothenate. Reaction R02473 (panC, panC-cmk), as in step 5 of reaction sequence 35.

Reaction sequence 41
1. Pimeloyl-[acyl-carrier protein] => 8-Amino-7-oxononanoate. Reaction R10124 (bioF), as in step 1 of reaction sequence 28.
2. New starting compound: Pimeloyl-CoA => 8-Amino-7-oxononanoate. Reaction R03210 (bioF), as in step 2 of reaction sequence 28.
3. 8-Amino-7-oxononanoate => 8-Amino-7-(carboxyamino)nonanoate. Reaction R12935: 8-Amino-7-oxononanoate + Protein lysine + CO2 <=> 8-Amino-7-(carboxyamino)nonanoate + [Protein]-(S)-2-amino-6-oxohexanoate [EC 2.6.1.121]. Catalysed by 8-amino-7-oxononanoate carboxylating dehydrogenase (bioU, K25570).
4. 8-Amino-7-(carboxyamino)nonanoate => Dethiobiotin. Reaction R12934: 8-Amino-7-(carboxyamino)nonanoate + ATP <=> Dethiobiotin + ADP + Orthophosphate [EC 6.3.3.3]. Catalysed by dethiobiotin synthetase (bioD, K01935); bifunctional dethiobiotin synthetase / spermidine---8-amino-7-oxononanoate transaminase (BIO3-BIO1, K19562).
5. Dethiobiotin => Biotin. Reaction R01078 (bioB), as in step 5 of reaction sequence 28.

Reaction sequence 42
1. IMP => N6-(1,2-Dicarboxyethyl)-AMP. Reaction R01135: GTP + IMP + L-Aspartate <=> GDP + Orthophosphate + N6-(1,2-Dicarboxyethyl)-AMP [EC 6.3.4.4]. Catalysed by adenylosuccinate synthase (purA, ADSS, K01939).
2. N6-(1,2-Dicarboxyethyl)-AMP => AMP. Reaction R01083: N6-(1,2-Dicarboxyethyl)-AMP <=> Fumarate + AMP [EC 4.3.2.2]. Catalysed by adenylosuccinate lyase (purB, ADSL, K01756).
3. AMP => ADP. Reaction R00127: ATP + AMP <=> 2 ADP [EC 2.7.4.3]. Catalysed by adenylate kinase (adk, AK, K00939); adenylate kinase (AK6, FAP7, K18532); adenylate/nucleoside-diphosphate kinase (AK9, K18533). Alternatively: Reaction R00333: Nucleoside triphosphate + AMP <=> NDP + ADP [EC 2.7.4.10]. Catalysed by nucleoside-triphosphate--adenylate kinase (AK3, K00944).
4. ADP => ATP. Reaction R00331: ATP + NDP <=> ADP + Nucleoside triphosphate [EC 2.7.4.6]. Catalysed by nucleoside-diphosphate kinase (ndk, NME, K00940); adenylate/nucleoside-diphosphate kinase (AK9, K18533).

Reaction sequence 43
1. UMP <=> UDP. Reaction R00158: ATP + UMP <=> ADP + UDP [EC 2.7.4.14, 2.7.4.22, 2.7.4.4]. Catalysed by uridylate kinase (pyrH, K09903); UMP-CMP kinase (CMPK1, UMPK, K13800); UMP-CMP kinase 2, mitochondrial (CMPK2, K13809).
2. UDP <=> UTP. Reaction R00156: ATP + UDP <=> ADP + UTP [EC 2.7.4.6]. Catalysed by nucleoside-diphosphate kinase (ndk, NME, K00940); adenylate/nucleoside-diphosphate kinase (AK9, K18533).
3. UTP => CTP. Reaction R00571: ATP + UTP + Ammonia <=> ADP + Orthophosphate + CTP [EC 6.3.4.2]. Catalysed by CTP synthase (pyrG, CTPS, K01937). Alternatively: Reaction R00573: ATP + UTP + L-Glutamine + H2O <=> ADP + Orthophosphate + CTP + L-Glutamate [EC 6.3.4.2]. Catalysed by CTP synthase (pyrG, CTPS, K01937).
4. CTP <=> CDP. Reaction R00570: ATP + CDP <=> ADP + CTP [EC 2.7.4.6]. Catalysed by nucleoside-diphosphate kinase (ndk, NME, K00940); adenylate/nucleoside-diphosphate kinase (AK9, K18533).

Reaction sequence 44
1. Tetrahydrofolate => 5,10-Methylenetetrahydrofolate. Reaction R00945: 5,10-Methylenetetrahydrofolate + Glycine + H2O <=> Tetrahydrofolate + L-Serine [EC 2.1.2.1]. Catalysed by glycine hydroxymethyltransferase (glyA, SHMT, K00600).
2. 5,10-Methylenetetrahydrofolate <=> 5,10-Methenyltetrahydrofolate. Reaction R01220: 5,10-Methylenetetrahydrofolate + NADP+ <=> 5,10-Methenyltetrahydrofolate + NADPH [EC 1.5.1.5]. Catalysed by methylenetetrahydrofolate dehydrogenase (NADP+) / methenyltetrahydrofolate cyclohydrolase / formyltetrahydrofolate synthetase (MTHFD, K00288); methylenetetrahydrofolate/methylenetetrahydromethanopterin dehydrogenase (NADP+) (mtdA, K00300); methylenetetrahydrofolate dehydrogenase (NADP+) / methenyltetrahydrofolate cyclohydrolase (folD, K01491).
3. 5,10-Methenyltetrahydrofolate <=> 10-Formyltetrahydrofolate. Reaction R01655: 5,10-Methenyltetrahydrofolate + H2O <=> 10-Formyltetrahydrofolate + H+ [EC 3.5.4.9]. Catalysed by methylenetetrahydrofolate dehydrogenase (NADP+) / methenyltetrahydrofolate cyclohydrolase / formyltetrahydrofolate synthetase (MTHFD, K00288); methylenetetrahydrofolate dehydrogenase (NADP+) / methenyltetrahydrofolate cyclohydrolase (folD, K01491); methenyltetrahydrofolate cyclohydrolase (fchA, K01500); methylenetetrahydrofolate dehydrogenase(NAD+) / 5,10-methenyltetrahydrofolate cyclohydrolase (MTHFD2, K13403).
4. 10-Formyltetrahydrofolate => Tetrahydrofolate. Reaction R00943: Tetrahydrofolate + Formate + ATP <=> ADP + Orthophosphate + 10-Formyltetrahydrofolate [EC 6.3.4.3]. Catalysed by methylenetetrahydrofolate dehydrogenase (NADP+) / methenyltetrahydrofolate cyclohydrolase / formyltetrahydrofolate synthetase (MTHFD, K00288); formate--tetrahydrofolate ligase (fhs, K01938); monofunctional C1-tetrahydrofolate synthase, mitochondrial (MTHFD1L, K13402).

Reaction sequence 45
1. Tetrahydrofolate => 5,10-Methylenetetrahydrofolate. Reaction R00945 (glyA), as in step 1 of reaction sequence 44.
2. 5,10-Methylenetetrahydrofolate <=> 5,10-Methenyltetrahydrofolate. Reaction R01220 (MTHFD, mtdA, folD), as in step 2 of reaction sequence 44. Alternatively: Reaction R01218: 5,10-Methylenetetrahydrofolate + NAD+ <=> 5,10-Methenyltetrahydrofolate + NADH [EC 1.5.1.15]. Catalysed by methylenetetrahydrofolate dehydrogenase(NAD+) / 5,10-methenyltetrahydrofolate cyclohydrolase (MTHFD2, K13403).
3. 5,10-Methenyltetrahydrofolate <=> 10-Formyltetrahydrofolate. Reaction R01655 (MTHFD, folD, fchA, MTHFD2), as in step 3 of reaction sequence 44.
4. 10-Formyltetrahydrofolate => Tetrahydrofolate. Reaction R00943 (MTHFD, fhs, MTHFD1L), as in step 4 of reaction sequence 44.

Reaction sequence 46
1. Sirohydrochlorin => Nickel-sirohydrochlorin. Reaction R11626: Sirohydrochlorin + Nickel(2+) <=> Nickel-sirohydrochlorin + 2 H+ [EC 4.99.1.11]. Catalysed by sirohydrochlorin cobalto/nickelchelatase (cfbA, K22011).
2. Nickel-sirohydrochlorin => Nickel-sirohydrochlorin a,c-diamide. Reaction R11627: Nickel-sirohydrochlorin + 2 ATP + 2 L-Glutamine + 2 H2O <=> Nickel-sirohydrochlorin a,c-diamide + 2 ADP + 2 L-Glutamate + 2 Orthophosphate [EC 6.3.5.12]. Catalysed by Ni-sirohydrochlorin a,c-diamide synthase (cfbB, K22012).
3. Nickel-sirohydrochlorin a,c-diamide => 15,17(3)-Seco-F430-17(3)-acid. Reaction R11628: ATP + Nickel-sirohydrochlorin a,c-diamide + 3 Reduced acceptor + H2O <=> ADP + Orthophosphate + 15,17(3)-Seco-F430-17(3)-acid + 3 Acceptor [EC 6.3.3.7]. Catalysed by Ni-sirohydrochlorin a,c-diamide reductive cyclase subunit CfbC (cfbC, K21610); Ni-sirohydrochlorin a,c-diamide reductive cyclase subunit CfbD (cfbD, K21611).
4. 15,17(3)-Seco-F430-17(3)-acid => Coenzyme F430. Reaction R11629: 15,17(3)-Seco-F430-17(3)-acid + ATP <=> Coenzyme F430 + ADP + Orthophosphate [EC 6.4.1.9]. Catalysed by coenzyme F430 synthetase (cfbE, K21612).

Reaction sequence 47
1. Octanoyl-[acp] => [Lipoyl-carrier protein E2]-N6-octanoyl-L-lysine. Reaction R12427: Octanoyl-[acp] + Lipoyl-carrier protein E2 <=> [Lipoyl-carrier protein E2]-N6-octanoyl-L-lysine + Acyl-carrier protein [EC 2.3.1.181]. Catalysed by lipoyl(octanoyl) transferase (lipB, K03801); lipoyltransferase 1 (LIPT1, K10105); lipoyl-AMP:Nepsilon-lysine lipoyltransferase / lipoyl(octanoyl) transferase (lipL2, lplA2, K23763).
2. [Lipoyl-carrier protein E2]-N6-octanoyl-L-lysine => Enzyme N6-(dihydrolipoyl)lysine. Reaction R12423: [Lipoyl-carrier protein E2]-N6-octanoyl-L-lysine + [Fe-S] cluster scaffold protein carrying a [4Fe-4S]2+ cluster + 2 S-Adenosyl-L-methionine + 2 Reduced [2Fe-2S] ferredoxin + 8 H+ <=> Enzyme N6-(dihydrolipoyl)lysine + [Fe-S] cluster scaffold protein + 2 Hydrogen sulfide + 4 Fe2+ + 2 L-Methionine + 2 5'-Deoxyadenosine + 2 Oxidized [2Fe-2S] ferredoxin [EC 2.8.1.8]. Catalysed by lipoyl synthase (lipA, LIAS, K03644).
3. From the substrate of step 1: Octanoyl-[acp] => [Glycine cleavage system H]-N6-octanoyl-L-lysine. Reaction R12428: Octanoyl-[acp] + Glycine cleavage system H <=> [Glycine cleavage system H]-N6-octanoyl-L-lysine + Acyl-carrier protein [EC 2.3.1.181]. Catalysed by lipoyl(octanoyl) transferase (lipB, K03801); lipoyl(octanoyl) transferase (lipM, K23734); lipoyl(octanoyl) transferase 2 (LIPT2, LIP2, K23735).
4. [Glycine cleavage system H]-N6-octanoyl-L-lysine => Dihydrolipoylprotein. Reaction R12424: [Glycine cleavage system H]-N6-octanoyl-L-lysine + [Fe-S] cluster scaffold protein carrying a [4Fe-4S]2+ cluster + 2 S-Adenosyl-L-methionine + 2 Reduced [2Fe-2S] ferredoxin + 8 H+ <=> Dihydrolipoylprotein + [Fe-S] cluster scaffold protein + 2 Hydrogen sulfide + 4 Fe2+ + 2 L-Methionine + 2 5'-Deoxyadenosine + 2 Oxidized [2Fe-2S] ferredoxin [EC 2.8.1.8]. Catalysed by lipoyl synthase (lipA, LIAS, K03644).

Name of this pathway: Biosynthesis of cofactors
KEGG reference pathway map01240
